Signalling family: Noradrenaline signalling
Organism: Homo sapiens
Source: CellChatDB v2

Ligand -> receptor pairs (+ joins subunits):
- DBH+SLC18A1 -> ADRA1A (non-protein signaling)
- DBH+SLC18A2 -> ADRA1A (non-protein signaling)
- DBH+SLC6A2 -> ADRA1A (non-protein signaling)
- DBH+SLC18A1 -> ADRA1B (non-protein signaling)
- DBH+SLC18A2 -> ADRA1B (non-protein signaling)
- DBH+SLC6A2 -> ADRA1B (non-protein signaling)
- DBH+SLC18A1 -> ADRA1D (non-protein signaling)
- DBH+SLC18A2 -> ADRA1D (non-protein signaling)
- DBH+SLC6A2 -> ADRA1D (non-protein signaling)
- DBH+SLC18A1 -> ADRA2A (non-protein signaling)
- DBH+SLC18A2 -> ADRA2A (non-protein signaling)
- DBH+SLC6A2 -> ADRA2A (non-protein signaling)
- DBH+SLC18A1 -> ADRA2B (non-protein signaling)
- DBH+SLC18A2 -> ADRA2B (non-protein signaling)
- DBH+SLC6A2 -> ADRA2B (non-protein signaling)
- DBH+SLC18A1 -> ADRA2C (non-protein signaling)
- DBH+SLC18A2 -> ADRA2C (non-protein signaling)
- DBH+SLC6A2 -> ADRA2C (non-protein signaling)
- DBH+SLC18A1 -> ADRB1 (non-protein signaling)
- DBH+SLC18A2 -> ADRB1 (non-protein signaling)
- DBH+SLC6A2 -> ADRB1 (non-protein signaling)
- DBH+SLC18A1 -> ADRB2 (non-protein signaling)
- DBH+SLC18A2 -> ADRB2 (non-protein signaling)
- DBH+SLC6A2 -> ADRB2 (non-protein signaling)
- DBH+SLC18A1 -> ADRB3 (non-protein signaling)
- DBH+SLC18A2 -> ADRB3 (non-protein signaling)
- DBH+SLC6A2 -> ADRB3 (non-protein signaling)

Ligand-side genes: DBH (Dopamine beta-hydroxylase); SLC18A1 (Chromaffin granule amine transporter); SLC18A2 (Synaptic vesicular amine transporter); SLC6A2 (Sodium-dependent noradrenaline transporter)
Receptor genes: ADRA1A (Alpha-1A adrenergic receptor); ADRA1B (Alpha-1B adrenergic receptor); ADRA1D (Alpha-1D adrenergic receptor); ADRA2A (Alpha-2A adrenergic receptor); ADRA2B (Alpha-2B adrenergic receptor); ADRA2C (Alpha-2C adrenergic receptor); ADRB1 (Beta-1 adrenergic receptor); ADRB2 (Beta-2 adrenergic receptor); ADRB3 (Beta-3 adrenergic receptor)